One subsystem of iIS312_Epimastigote, a genome-scale metabolic model of Trypanosoma cruzi Dm28c: 24 reactions and 10 genes.

1. 3-oxoacyl-[acyl-carrier-protein] synthase (C4:0 forming)(mitochondrial)
   Acetyl-ACP + H+ + Malonyl-[acyl-carrier protein] → Acyl carrier protein + Acetoacetyl-ACP + CO2  (mitochondria)
   Genes: TCDM_07176

2. (3R)-3-Hydroxybutanoyl-[acyl-carrier protein]:NADP+ oxidoreductase
   Acetoacetyl-ACP + H+ + NADPH → 3R 3 Hydroxybutanoyl acyl carrier protein + NADP+  (mitochondria)
   Genes: TCDM_08980

3. (3R)-3-Hydroxybutanoyl-[acyl-carrier-protein] hydro-lyase
   3R 3 Hydroxybutanoyl acyl carrier protein → But 2 enoyl acyl carrier protein + H2O  (mitochondria)
   Genes: TCDM_06812

4. Butyryl-[acyl-carrier protein]:malonyl-[acyl-carrier-protein]C-acyltransferase (decarboxylating)
   Butyryl-ACP (n-C4:0ACP) + H+ + Malonyl-[acyl-carrier protein] → 3 Oxohexanoyl acyl carrier protein + Acyl carrier protein + CO2  (mitochondria)
   Genes: TCDM_07176

5. (3R)-3-Hydroxyhexanoyl-[acyl-carrier-protein]:NADP+ oxidoreductase
   3 Oxohexanoyl acyl carrier protein + H+ + NADPH → R 3 Hydroxyhexanoyl acp + NADP+  (mitochondria)
   Genes: TCDM_08980

6. (3R)-3-Hydroxybutanoyl-[acyl-carrier-protein] hydro-lyase
   R 3 Hydroxyhexanoyl acp → Trans Hex 2 enoyl acp + H2O  (mitochondria)
   Genes: TCDM_06813

7. Hexanoyl-[acyl-carrier protein]:malonyl-[acyl-carrier-protein] C-acyltransferase
   H+ + Hexanoyl-ACP (n-C6:0ACP) + Malonyl-[acyl-carrier protein] → 3-oxooctanoyl-acp + Acyl carrier protein + CO2  (mitochondria)
   Genes: TCDM_07176

8. (3R)-3-Hydroxyoctanoyl-[acyl-carrier-protein]:NADP+ oxidoreductase
   3-oxooctanoyl-acp + H+ + NADPH → R-3-Hydroxyoctanoyl-acyl-carrier protein + NADP+  (mitochondria)
   Genes: TCDM_08980

9. ((3R)-3-Hydroxybutanoyl-[acyl-carrier-protein] hydro-lyase
   R-3-Hydroxyoctanoyl-acyl-carrier protein → Trans Oct 2 enoyl acp + H2O  (mitochondria)
   Genes: TCDM_06814

10. Octanoyl-[acyl-carrier protein]:malonyl-[acyl-carrier-protein]   C-acyltransferase (decarboxylating)
   H+ + Malonyl-[acyl-carrier protein] + Octodecanoyl-ACP → 3 Oxodecanoyl acyl carrier protein + Acyl carrier protein + CO2  (mitochondria)
   Genes: TCDM_07176

11. (3R)-3-Hydroxydecanoyl-[acyl-carrier-protein]:NADP+ oxidoreductase
   3 Oxodecanoyl acyl carrier protein + H+ + NADPH → 3R 3 Hydroxydecanoyl acyl carrier protein + NADP+  (mitochondria)
   Genes: TCDM_08980

12. (3R)-3-Hydroxybutanoyl-[acyl-carrier-protein] hydro-lyase
   3R 3 Hydroxydecanoyl acyl carrier protein → Trans Dec 2 enoyl acyl carrier protein + H2O  (mitochondria)
   Genes: TCDM_06815

13. Decanoyl-[acyl-carrier protein]:malonyl-[acyl-carrier-protein] C-acyltransferase
   Decanoyl acyl carrier protein + H+ + Malonyl-[acyl-carrier protein] → 3-oxododecanoyl-acp + Acyl carrier protein + CO2  (mitochondria)
   Genes: TCDM_07176

14. 3R)-3-Hydroxydodecanoyl-[acyl-carrier-protein]:NADP+ oxidoreductase
   3-oxododecanoyl-acp + H+ + NADPH → R 3 Hydroxydodecanoyl acyl carrier protein + NADP+  (mitochondria)
   Genes: TCDM_08980

15. (3R)-3-Hydroxybutanoyl-[acyl-carrier-protein] hydro-lyase
   R 3 Hydroxydodecanoyl acyl carrier protein → Trans Dodec 2 enoyl acyl carrier protein + H2O  (mitochondria)
   Genes: TCDM_06816

16. Dodecanoyl-[acyl-carrier-protein]:malonyl-[acyl-carrier-protein]  C-acyltransferase
   Dodecanoyl-ACP (n-C12:0ACP) + H+ + Malonyl-[acyl-carrier protein] → 3 Oxotetradecanoyl acyl carrier protein + Acyl carrier protein + CO2  (mitochondria)
   Genes: TCDM_07176

17. 3R)-3-Hydroxytetradecanoyl-[acyl-carrier-protein]:NADP+ oxidoreductase
   3 Oxotetradecanoyl acyl carrier protein + H+ + NADPH → 3R 3 Hydroxytetradecanoyl acyl carrier protein + NADP+  (mitochondria)
   Genes: TCDM_08980

18. (3R)-3-Hydroxypalmitoyl-[acyl-carrier-protein] hydro-lyase
   3R 3 Hydroxytetradecanoyl acyl carrier protein → H2O + Cis-tetradec-7-enoyl-[acyl-carrier protein] (n-C14:1)  (mitochondria)
   Genes: TCDM_06817

19. Tetradecanoyl-[acyl-carrier-protein]:malonyl-[acyl-carrier-protein]  C-acyltransferase
   H+ + Malonyl-[acyl-carrier protein] + Myristoyl-ACP (n-C14:0ACP) → 3-oxohexadecanoyl-acp + Acyl carrier protein + CO2  (mitochondria)
   Genes: TCDM_07176

20. (3R)-3-Hydroxypalmitoyl-[acyl-carrier-protein]:NADP+ oxidoreductase
   3-oxohexadecanoyl-acp + H+ + NADPH → R-3-hydroxypalmitoyl-acyl-carrierprotein- + NADP+  (mitochondria)
   Genes: TCDM_08980

21. (3R)-3-Hydroxypalmitoyl-[acyl-carrier-protein] hydro-lyase
   R-3-hydroxypalmitoyl-acyl-carrierprotein- → H2O + Cis-hexadec-9-enoyl-[acyl-carrier protein] (n-C16:1)  (mitochondria)
   Genes: TCDM_06818

22. Hexadecanoyl-[acyl-carrier-protein]:malonyl-[acyl-carrier-protein]  C-acyltransferase
   H+ + Malonyl-[acyl-carrier protein] + Palmitoyl-ACP (n-C16:0ACP) → 3 Oxooctadecanoyl acp + Acyl carrier protein + CO2  (mitochondria)
   Genes: TCDM_07176

23. (3R)-3-Hydroxyoctadecanoyl-[acyl-carrier-protein]:NADP+ oxidoreductase
   3 Oxooctadecanoyl acp + H+ + NADPH → 3R 3 Hydroxyoctadecanoyl acyl carrier protein + NADP+  (mitochondria)
   Genes: TCDM_08980

24. (3R)-3-Hydroxyoctadecanoyl-[acyl-carrier-protein] hydro-lyase
   3R 3 Hydroxyoctadecanoyl acyl carrier protein → Trans Octadec 2 enoyl acyl carrier protein + H2O  (mitochondria)
   Genes: TCDM_06819

Genes: TCDM_06812, TCDM_06813, TCDM_06814, TCDM_06815, TCDM_06816, TCDM_06817, TCDM_06818, TCDM_06819, TCDM_07176, TCDM_08980

Subsystem: *Fatty Acid Biosynthesis